A drug

Properties
* Component: Vildagliptin, Metformin hydrochloride

Efficacy
* Antidiabetic

Interactions
* Drug interaction

Class
* Antidiabetic agent
* DG02044  Hypoglycemic agent
* DG03032  Combination of metformin and DPP-4 inhibitor

This drug is Vildagliptin and metformin hydrochloride.
KEGG drug D10743

Classification
* Anatomical Therapeutic Chemical (ATC) classification > A ALIMENTARY TRACT AND METABOLISM > A10 DRUGS USED IN DIABETES > A10B BLOOD GLUCOSE LOWERING DRUGS, EXCL. INSULINS > A10BD Combinations of oral blood glucose lowering drugs > A10BD08 Metformin and vildagliptin
* Therapeutic category of drugs in Japan > 3  Agents affecting metabolism > 39  Other agents affecting metabolism > 396  Antidiabetic agents > 3969  Others
* Drug groups > Antidiabetic agent > DG02044  Hypoglycemic agent > DG03032  Combination of metformin and DPP-4 inhibitor
* Drug classes > Antidiabetic agent > DG02044  Hypoglycemic agent
* New drug approvals in Europe [br08329.html] > European public assessment reports (EPAR) authorised medicine

Comment
* Therapeutic category: 3969
* ATC code: A10BD08
* Product: D10743<JP>

Cross-references
* PubChem: 254741704
